brassinosteroids inactivation (MetaCyc pathway; reactions matched in BKMS-react)

- no enzyme assigned;  (EC 2.8.2.M2): 3'-phosphoadenylyl-sulfate + brassinolide = adenosine 3,5'-bisphosphate + brassinolide 22-O-sulfate + H+
   note: natural substrates
   ids: MetaCyc RXN-10875; SABIO-RK 15229
-  (EC 2.8.2.M2); no enzyme assigned: 3'-phosphoadenylyl-sulfate + castasterone = adenosine 3,5'-bisphosphate + castasterone 22-O-sulfate + H+
   note: natural substrates
   ids: MetaCyc RXN-10876; SABIO-RK 15230
- no enzyme assigned: brassinolide + dioxygen + reduced two electron carrier = 26-hydroxybrassinolide + H2O + oxidized electron carrier
   note: natural substrates, generic
   ids: MetaCyc RXN-11541
-  (EC 2.4.1.M78): UDP-alpha-D-glucose + brassinolide = brassinolide-23-O-glucoside + UDP + H+
   note: natural substrates
   ids: MetaCyc RXNQT-4397
-  (EC 1.14.14): castasterone + dioxygen + reduced [NADPH-hemoprotein reductase] = 26-hydroxycastasterone + H2O + oxidized [NADPH-hemoprotein reductase]
   note: natural substrates, generic, protein
   ids: MetaCyc RXN-11540
-  (EC 2.4.1.M78): UDP-alpha-D-glucose + castasterone = castasterone-23-O-glucoside + UDP + H+
   note: natural substrates
   ids: MetaCyc RXNQT-4398
Gene names in square brackets are Swiss-Prot proteins with that EC number.